Pathway figure: SHP2 is critical in regulating RAS/ERK, PI3K/Akt, and JAK/STAT signaling pathways in cancer cells
Paper: Overcoming Immune Checkpoint Therapy Resistance with SHP2 Inhibition in Cancer and Immune Cells: A Review of the Literature and Novel Combinatorial Approaches. Alireza Tojjari, et al. Cancers (Basel). 2023 Nov;15(22). PMC10670368, F2
Possible Homo sapiens genes, matched automatically to the figure's text: GRB2, CSK, KRAS, MTOR, SRC

Caption: SHP2 is critical in regulating RAS/ERK, PI3K/Akt, and JAK/STAT signaling pathways in cancer cells. These pathways involve cell growth, differentiation, metabolism, and apoptosis. SHP2 positively influences the RAS/ERK signaling pathway. Based on substrate specificity, SHP2 has a dual role in PI3K/Akt and JAK/STAT pathways
